Zymostenol (cpd02398) in ModelSEED biochemistry

formula C27H46O, charge 0, mass 386.0; SMILES CC(C)CCC[C@@H](C)[C@H]1CC[C@H]2C3=C(CC[C@]12C)[C@@]1(C)CC[C@H](O)C[C@@H]1CC3; InChIKey QETLKNDKQOXZRP-XTGBIJOFSA-N

Synonyms: (5alpha)-cholest-8-en-3beta-ol; 5alpha-Cholest-8-en-3beta-ol; 5alpha-cholest-8-en-3beta-ol; 5alpha-cholesta-8-en-3beta-ol; Cholestenol; cholest-8-en-3-ol; cholestenol

KEGG C03845; MetaCyc CPD-8621; ChEBI 16608; BiGG zymstnl

Formed in:
- Lathosterol <=> Zymostenol (rxn02407, EC 5.3.3.5)
- NADPH + H+ + Zymosterol => NADP + Zymostenol (rxn03007, EC 1.3.1.72)
- NADPH + H+ + 5alpha-cholesta-8-en-3-one <=> NADP + Zymostenol (rxn26880, EC 1.1.1.270)
- NADPH + H+ + 5alpha-Cholesta-7,24-dien-3beta-ol => NADP + Zymostenol (rxn31046)
- NADPH + H+ + 5alpha-cholest-8,14-dien-3beta-ol <=> NADP + Zymostenol (rxn52287)
Consumed in:
- NADPH + Zymostenol => NADP + 3 H+ + Zymosterol (rxn07329, EC 1.3.1.72)
- NADH + O2 + Zymostenol <=> NAD + Provitamin D3 (rxn31047)
- NADPH + O2 + Zymostenol <=> NADP + Provitamin D3 (rxn31048)